rhox homeobox family member 2
KEGG ortholog K24903
Symbol: RHOXF2

Functional classification:
- KEGG Orthology (KO) > Brite Hierarchies > Protein families: genetic information processing > Transcription factors
- Transcription factors > Eukaryotic type > Helix-turn-helix > Homeo domain Paired-related

Genes in model organisms:
- Homo sapiens (human): RHOXF2B, RHOXF2

References:
- Borgmann J et al. The human RHOX gene cluster: target genes and functional analysis of gene variants in infertile men. Hum Mol Genet 25:4898-4910 (2016) PMID:28171660
